4-HMA-SibE-Proteins (cpd37139) in ModelSEED biochemistry

formula C22H33N4O10PR2S, charge 0; SMILES *[NH2+][C@@H](COP(=O)([O-])OCC(C)(C)[C@@H](O)C(=O)NCCC(=O)NCCSC(=O)c1ccc(C)c(O)c1N)C(*)=O

Synonyms: O-[S-3-hydroxy-4-methylanthranilyl]serine residue; a 3-hydroxy-4-methyl-anthranilyl-[SibE aryl-carrier protein]

MetaCyc 4-HMA-SibE-Proteins; ChEBI 131912

Formed in:
- ACP + 3-hydroxy-4-methylanthranilyl-adenylate <=> AMP + H+ + 4-HMA-SibE-Proteins (rxn43271)
Consumed in:
- NADH + O2 + H+ + 4-HMA-SibE-Proteins <=> H2O + NAD + 35-Di-OH-MA-SibE-Proteins (rxn45048, EC 1.14.13.223)